Pathway figure: BMP7 reduces the fibrocartilage chondrocyte phenotype
Paper: BMP7 reduces the fibrocartilage chondrocyte phenotype. Ellen G. J. Ripmeester, et al. Sci Rep. 2021;11:19663. PMC8490443, F4
Automatic matches of the figure's words to Homo sapiens gene names (unchecked): BMP7, SMAD3, PLG, ALPL, MMP14, MMP2, SERPINF1, COL1A1, TMEM119, S100A4, CEMIP

Caption: Proposed molecular interactions by which BMP7 attenuates the fibrocartilage chondrocyte phenotype. The potential molecular pathway by which BMP7 attenuates the fibrocartilage chondrocyte phenotype as proposed in this study. Upon BMP7 exposure, chondrocytic cells demonstrate reduced SMAD3 signaling, interfering with PAI1 expression and activity. In addition, following BMP7 exposure, MMP2 expression and activity is increased via PAI1 and MT1-MMP, resulting in a reduced fibrocartilage chondrocyte phenotype. BMP7’s mode of action to reduce chondrocyte fibrosis is MMP2-dependent. Dashed lines: interactions which have been found in organ-fibrosis (with corresponding references), but have not been demonstrated directly in the present study. Solid lines: interactions directly demonstrated in the present study (regarding chondrocyte fibrosis).
